AIRE homodimer complex (Autoimmune regulator, AIRE, UniProt O43918)

Organism: Homo sapiens

Function
Transcriptional regulator that binds to DNA as a dimer or as a tetramer, but not as a monomer. Binds to G-doublets in an A/T-rich environment; the preferred motif is a tandem repeat of 5'-. ATTGGTTA-3' combined with a 5'-TTATTA-3' box. Binds to nucleosomes (By similarity). Binds to chromatin and interacts selectively with histone H3 that is not methylated at 'Lys-4', not phosphorylated at 'Thr-3' and not methylated at 'Arg-2'. Functions as a sensor of histone H3 modifications that are important for the epigenetic regulation of gene expression. Functions as a transcriptional activator and promotes the expression of otherwise tissue-specific self-antigens in the thymus, which is important for self tolerance and the avoidance of autoimmune reactions.